Curated chemical-gene interactions, Comparative Toxicogenomics Database (part 22 of 72)
Organism: Homo sapiens

- [Air Pollutants results in increased abundance of the compound] which results in decreased expression of FKBP14 mRNA (PMID 37586242)
- [[Gasoline co-treated with 1-Butanol] results in increased abundance of [the compound co-treated with Polycyclic Aromatic Hydrocarbons]] which results in decreased expression of FKBP14 mRNA (PMID 29432896)
- [[Gasoline co-treated with 1-Butanol] results in increased abundance of [the compound co-treated with Polycyclic Aromatic Hydrocarbons]] which results in increased expression of FKBP1A mRNA (PMID 29432896)
- [Air Pollutants results in increased abundance of the compound] which results in decreased expression of FKBP1B mRNA (PMID 37586242, 38156290)
- 2-methyl-2H-pyrazole-3-carboxylic acid (2-methyl-4-o-tolylazophenyl)amide inhibits the reaction [the compound results in decreased expression of FKBP2 mRNA] (PMID 28655636)
- [Air Pollutants results in increased abundance of the compound] which results in increased expression of FKBP4 mRNA (PMID 38156290)
- [[Gasoline co-treated with 1-Butanol] results in increased abundance of [the compound co-treated with Polycyclic Aromatic Hydrocarbons]] which results in decreased expression of FKBP4 mRNA (PMID 29432896)
- [Gasoline results in increased abundance of [the compound co-treated with Polycyclic Aromatic Hydrocarbons]] which results in decreased expression of FKBP4 mRNA (PMID 29432896)
- oxidized-L-alpha-1-palmitoyl-2-arachidonoyl-sn-glycero-3-phosphorylcholine promotes the reaction [the compound affects the expression of FKBP4 mRNA] (PMID 17655762)
- the compound promotes the reaction [oxidized-L-alpha-1-palmitoyl-2-arachidonoyl-sn-glycero-3-phosphorylcholine affects the expression of FKBP4 mRNA] (PMID 17655762)
- [Air Pollutants results in increased abundance of the compound analog] which results in decreased expression of FKBP5 mRNA (PMID 38156290)
- [Air Pollutants results in increased abundance of the compound] which results in decreased expression of FKBP5 mRNA (PMID 38156290)
- [[Gasoline co-treated with 1-Butanol] results in increased abundance of [the compound co-treated with Polycyclic Aromatic Hydrocarbons]] which results in decreased expression of FKBP5 mRNA (PMID 29432896)
- [Air Pollutants results in increased abundance of the compound] which results in increased expression of FKBP6 mRNA (PMID 37586242)
- [Air Pollutants results in increased abundance of the compound analog] which results in decreased expression of FKBP7 mRNA (PMID 38156290)
- [Air Pollutants results in increased abundance of the compound] which results in decreased expression of FKBP7 mRNA (PMID 38156290)
- [Air Pollutants results in increased abundance of the compound analog] which results in decreased expression of FKBP8 mRNA (PMID 38156290)
- [Air Pollutants results in increased abundance of the compound] which results in decreased expression of FKBP8 mRNA (PMID 38156290)
- [Air Pollutants results in increased abundance of the compound] which results in increased expression of FKBP8 mRNA (PMID 37586242, 38200189)
- [Air Pollutants results in increased abundance of the compound] which results in decreased expression of FKTN mRNA (PMID 37586242)
- [Vehicle Emissions results in increased abundance of the compound] which affects the expression of FKTN mRNA (PMID 36877189)
- [Air Pollutants results in increased abundance of the compound] which results in decreased expression of FLNA mRNA (PMID 38200189)
- [[Gasoline co-treated with Ethanol] results in increased abundance of [the compound co-treated with Polycyclic Aromatic Hydrocarbons]] which results in increased expression of FLNA mRNA (PMID 29432896)
- [Air Pollutants results in increased abundance of the compound] which results in decreased expression of FLNC mRNA (PMID 37586242)
- [Air Pollutants results in increased abundance of the compound] which results in increased expression of FLNC mRNA (PMID 38156290)
- [Air Pollutants results in increased abundance of the compound] which results in decreased expression of FLOT2 mRNA (PMID 38156290)
- oxidized-L-alpha-1-palmitoyl-2-arachidonoyl-sn-glycero-3-phosphorylcholine promotes the reaction [the compound affects the expression of FLRT2 mRNA] (PMID 17655762)
- the compound promotes the reaction [oxidized-L-alpha-1-palmitoyl-2-arachidonoyl-sn-glycero-3-phosphorylcholine affects the expression of FLRT2 mRNA] (PMID 17655762)
- [Air Pollutants results in increased abundance of the compound] which results in decreased expression of FLRT3 mRNA (PMID 38156290)
- [Air Pollutants results in increased abundance of the compound] which affects the expression of FLT1 protein (PMID 37556304)
- [Air Pollutants results in increased abundance of the compound] which results in increased expression of FLT1 protein (PMID 37556304)
- [Air Pollutants results in increased abundance of the compound analog] which results in decreased expression of FLT3LG mRNA (PMID 38156290)
- [Air Pollutants results in increased abundance of the compound] which results in increased expression of FLT3LG mRNA (PMID 37586242)
- [Air Pollutants results in increased abundance of the compound] which results in increased expression of FLT4 mRNA (PMID 37586242)
- [Air Pollutants results in increased abundance of the compound] which results in decreased expression of FLVCR1 mRNA (PMID 37586242)
- [Air Pollutants results in increased abundance of the compound analog] which results in decreased expression of FLVCR2 mRNA (PMID 38156290)
- [Air Pollutants results in increased abundance of the compound] which results in decreased expression of FLVCR2 mRNA (PMID 38156290)
- [Gasoline results in increased abundance of [the compound co-treated with Polycyclic Aromatic Hydrocarbons]] which results in decreased expression of FMC1 mRNA (PMID 29432896)
- [Air Pollutants results in increased abundance of the compound] which results in increased expression of FMNL1 mRNA (PMID 37586242)
- [Air Pollutants results in increased abundance of the compound] which results in decreased expression of FMO2 mRNA (PMID 38156290)
- [Air Pollutants results in increased abundance of the compound] which results in decreased expression of FMO3 mRNA (PMID 37586242)
- [Air Pollutants results in increased abundance of the compound] which results in decreased expression of FMR1 mRNA (PMID 37586242)
- [asarum oil results in increased abundance of Oils, Volatile] inhibits the reaction [the compound results in increased expression of FN1 protein] (PMID 35335934)
- Dexamethasone inhibits the reaction [the compound results in increased expression of FN1 protein] (PMID 35335934)
- oxidized-L-alpha-1-palmitoyl-2-arachidonoyl-sn-glycero-3-phosphorylcholine promotes the reaction [the compound affects the expression of FN1 mRNA] (PMID 17655762)
- the compound promotes the reaction [oxidized-L-alpha-1-palmitoyl-2-arachidonoyl-sn-glycero-3-phosphorylcholine affects the expression of FN1 mRNA] (PMID 17655762)
- [Air Pollutants results in increased abundance of the compound] which results in increased expression of FN3K mRNA (PMID 37586242)
- [Air Pollutants results in increased abundance of the compound] which results in decreased expression of FN3KRP mRNA (PMID 37586242)
- [[Gasoline co-treated with isobutyl alcohol] results in increased abundance of [the compound co-treated with Polycyclic Aromatic Hydrocarbons]] which results in decreased expression of FNBP1 mRNA (PMID 29432896)
- [Air Pollutants results in increased abundance of the compound] which results in decreased expression of FNBP1L mRNA (PMID 37586242, 38156290)
- [Air Pollutants results in increased abundance of the compound] which results in decreased expression of FNDC10 mRNA (PMID 38156290)
- [Air Pollutants results in increased abundance of the compound] which results in increased expression of FNDC4 mRNA (PMID 38156290)
- [Gasoline results in increased abundance of [the compound co-treated with Polycyclic Aromatic Hydrocarbons]] which results in decreased expression of FNIP1 mRNA (PMID 29432896)
- [Vehicle Emissions results in increased abundance of the compound] which results in decreased expression of FNIP1 mRNA (PMID 36877189)
- [Vehicle Emissions results in increased abundance of the compound] which results in decreased expression of FOCAD mRNA (PMID 36877189)
- [Air Pollutants results in increased abundance of the compound] which results in decreased expression of FOLR1 mRNA (PMID 38156290)
- [Air Pollutants results in increased abundance of the compound] which results in increased expression of FOLR1 mRNA (PMID 37586242)
- [Air Pollutants results in increased abundance of the compound] which results in decreased expression of FOLR2 mRNA (PMID 38200189)
- [Air Pollutants results in increased abundance of the compound] which results in decreased expression of FOS mRNA (PMID 38200189)
- [Air Pollutants results in increased abundance of the compound] which results in increased expression of FOS mRNA (PMID 37586242)
- dieckol inhibits the reaction [the compound results in increased phosphorylation of FOS protein] (PMID 33164846)
- Fish Oils inhibits the reaction [[Vehicle Emissions results in increased abundance of the compound] which results in increased expression of FOS protein] (PMID 30669248)
- [[Gasoline co-treated with 1-Butanol] results in increased abundance of [the compound co-treated with Polycyclic Aromatic Hydrocarbons]] which results in increased expression of FOS mRNA (PMID 29432896)
- [[Gasoline co-treated with Ethanol] results in increased abundance of [the compound co-treated with Polycyclic Aromatic Hydrocarbons]] which results in increased expression of FOS mRNA (PMID 29432896)
- [[Gasoline co-treated with isobutyl alcohol] results in increased abundance of [the compound co-treated with Polycyclic Aromatic Hydrocarbons]] which results in increased expression of FOS mRNA (PMID 29432896)
- [Gasoline results in increased abundance of [the compound co-treated with Polycyclic Aromatic Hydrocarbons]] which results in increased expression of FOS mRNA (PMID 29432896)
- [Vehicle Emissions results in increased abundance of the compound] which results in increased expression of FOS protein (PMID 30669248)
- [Air Pollutants results in increased abundance of the compound] which results in increased expression of FOSB mRNA (PMID 37586242)
- [Air Pollutants results in increased abundance of the compound analog] which results in increased expression of FOSL1 mRNA (PMID 38156290)
- [Air Pollutants results in increased abundance of the compound] which results in increased expression of FOSL1 mRNA (PMID 38156290)
- [[Gasoline co-treated with 1-Butanol] results in increased abundance of [the compound co-treated with Polycyclic Aromatic Hydrocarbons]] which results in increased expression of FOSL1 mRNA (PMID 29432896)
- [[Gasoline co-treated with Ethanol] results in increased abundance of [the compound co-treated with Polycyclic Aromatic Hydrocarbons]] which results in increased expression of FOSL1 mRNA (PMID 29432896)
- [[Gasoline co-treated with isobutyl alcohol] results in increased abundance of [the compound co-treated with Polycyclic Aromatic Hydrocarbons]] which results in increased expression of FOSL1 mRNA (PMID 29432896)
- [Gasoline results in increased abundance of [the compound co-treated with Polycyclic Aromatic Hydrocarbons]] which results in increased expression of FOSL1 mRNA (PMID 29432896)
- [Air Pollutants results in increased abundance of the compound] which results in increased expression of FOSL2 mRNA (PMID 37586242)
- [Air Pollutants results in increased abundance of the compound analog] which results in decreased expression of FOXA1 mRNA (PMID 38156290)
- [Air Pollutants results in increased abundance of the compound] which results in decreased expression of FOXA1 mRNA (PMID 38156290)
- [[Gasoline co-treated with 1-Butanol] results in increased abundance of [the compound co-treated with Polycyclic Aromatic Hydrocarbons]] which results in decreased expression of FOXA1 mRNA (PMID 29432896)
- [Gasoline results in increased abundance of [the compound co-treated with Polycyclic Aromatic Hydrocarbons]] which results in decreased expression of FOXA1 mRNA (PMID 29432896)
- [Air Pollutants results in increased abundance of the compound analog] which results in increased expression of FOXA2 mRNA (PMID 38156290)
- [Air Pollutants results in increased abundance of the compound] which results in increased expression of FOXA2 mRNA (PMID 38156290)
- [[Gasoline co-treated with 1-Butanol] results in increased abundance of [the compound co-treated with Polycyclic Aromatic Hydrocarbons]] which results in increased expression of FOXA2 mRNA (PMID 29432896)
- [Air Pollutants results in increased abundance of the compound] which results in increased expression of FOXB1 mRNA (PMID 37586242)
- [Air Pollutants results in increased abundance of the compound] which results in increased expression of FOXC1 mRNA (PMID 38156290)
- [Gasoline results in increased abundance of [the compound co-treated with Polycyclic Aromatic Hydrocarbons]] which results in increased expression of FOXC2 mRNA (PMID 29432896)
- [Air Pollutants results in increased abundance of the compound] which results in increased expression of FOXD2-AS1 mRNA (PMID 37586242)
- [Air Pollutants results in increased abundance of the compound] which results in increased expression of FOXD4 mRNA (PMID 37586242)
- [Air Pollutants results in increased abundance of the compound] which results in decreased expression of FOXF2 mRNA (PMID 37586242)
- [Air Pollutants results in increased abundance of the compound] which affects the methylation of FOXG1 gene (PMID 38723642)
- 2-methyl-2H-pyrazole-3-carboxylic acid (2-methyl-4-o-tolylazophenyl)amide inhibits the reaction [the compound results in decreased expression of FOXJ1 mRNA] (PMID 28655636)
- [[Gasoline co-treated with isobutyl alcohol] results in increased abundance of [the compound co-treated with Polycyclic Aromatic Hydrocarbons]] which results in decreased expression of FOXJ2 mRNA (PMID 29432896)
- [Vehicle Emissions results in increased abundance of the compound] which affects the expression of FOXJ3 mRNA (PMID 36877189)
- [Air Pollutants results in increased abundance of the compound] which results in decreased expression of FOXM1 mRNA (PMID 37586242)
- [Air Pollutants results in increased abundance of the compound analog] which results in decreased expression of FOXN3 mRNA (PMID 38156290)
- [Air Pollutants results in increased abundance of the compound] which results in decreased expression of FOXN3 mRNA (PMID 38156290)
- [Vehicle Emissions results in increased abundance of the compound] which results in decreased expression of FOXN3 mRNA (PMID 36877189)
- [Air Pollutants results in increased abundance of the compound analog] which results in decreased expression of FOXO1 mRNA (PMID 38156290)
- [Air Pollutants results in increased abundance of the compound] which results in decreased expression of FOXO1 mRNA (PMID 38156290)
- [[Gasoline co-treated with isobutyl alcohol] results in increased abundance of [the compound co-treated with Polycyclic Aromatic Hydrocarbons]] which results in decreased expression of FOXO3 mRNA (PMID 29432896)
- [Air Pollutants results in increased abundance of the compound] which results in decreased expression of FOXO4 mRNA (PMID 38156290)
- [Air Pollutants results in increased abundance of the compound] which results in increased expression of FOXO4 mRNA (PMID 38200189)
- [Air Pollutants results in increased abundance of the compound analog] which results in decreased expression of FOXO6 mRNA (PMID 38156290)
- [Air Pollutants results in increased abundance of the compound] which results in decreased expression of FOXO6 mRNA (PMID 38156290)
- [Air Pollutants results in increased abundance of the compound] which results in decreased expression of FOXP1 mRNA (PMID 38156290)
- [Air Pollutants results in increased abundance of the compound] which affects the methylation of FOXP3 gene (PMID 33603036)
- [Air Pollutants results in increased abundance of the compound] which results in increased expression of FOXP3 mRNA (PMID 37586242)
- [Air Pollutants results in increased abundance of the compound] which results in increased methylation of FOXP3 promoter (PMID 29317916)
- [Air Pollutants results in increased abundance of the compound] which results in decreased expression of FPGS mRNA (PMID 37586242)
- [Air Pollutants results in increased abundance of the compound] which results in decreased expression of FPR1 mRNA (PMID 38200189)
- [Air Pollutants results in increased abundance of the compound] which results in increased expression of FPR3 mRNA (PMID 37586242)
- [Air Pollutants results in increased abundance of the compound analog] which results in decreased expression of FRAT2 mRNA (PMID 38156290)
- [Air Pollutants results in increased abundance of the compound] which results in decreased expression of FRAT2 mRNA (PMID 38156290, 38200189)
- [Air Pollutants results in increased abundance of the compound] which results in increased expression of FRG1BP mRNA (PMID 37586242)
- [Air Pollutants results in increased abundance of the compound] which results in increased expression of FRG1JP mRNA (PMID 37586242)
- [Air Pollutants results in increased abundance of the compound] which results in decreased expression of FRK mRNA (PMID 38156290)
- [Air Pollutants results in increased abundance of the compound analog] which results in decreased expression of FRMD4B mRNA (PMID 38156290)
- [Air Pollutants results in increased abundance of the compound] which results in decreased expression of FRMD4B mRNA (PMID 38156290)
- 2-methyl-2H-pyrazole-3-carboxylic acid (2-methyl-4-o-tolylazophenyl)amide inhibits the reaction [the compound results in decreased expression of FRMD5 mRNA] (PMID 28655636)
- [Air Pollutants results in increased abundance of the compound] which results in decreased expression of FRMD6 mRNA (PMID 37586242)
- [Air Pollutants results in increased abundance of the compound] which results in increased expression of FRRS1 mRNA (PMID 37586242)
- [Air Pollutants results in increased abundance of the compound] which results in increased expression of FRS3 mRNA (PMID 37586242)
- [Air Pollutants results in increased abundance of the compound analog] which results in decreased expression of FSCN1 mRNA (PMID 38156290)
- [Air Pollutants results in increased abundance of the compound] which results in decreased expression of FSCN1 mRNA (PMID 38156290)
- [Gasoline results in increased abundance of [the compound co-treated with Polycyclic Aromatic Hydrocarbons]] which results in increased expression of FSCN1 mRNA (PMID 29432896)
- [Air Pollutants results in increased abundance of the compound] which results in increased expression of FSCN2 mRNA (PMID 37586242)
- [Air Pollutants results in increased abundance of the compound] which results in decreased expression of FSD1 mRNA (PMID 38156290)
- 2-methyl-2H-pyrazole-3-carboxylic acid (2-methyl-4-o-tolylazophenyl)amide inhibits the reaction [the compound results in decreased expression of FSD1L mRNA] (PMID 28655636)
- [Air Pollutants results in increased abundance of the compound] which results in increased expression of FSD1L mRNA (PMID 38156290)
- [Air Pollutants results in increased abundance of the compound] which results in increased expression of FSHB mRNA (PMID 37586242)
- [Air Pollutants results in increased abundance of the compound] which results in decreased expression of FST mRNA (PMID 37586242)
- [[Gasoline co-treated with 1-Butanol] results in increased abundance of [the compound co-treated with Polycyclic Aromatic Hydrocarbons]] which results in increased expression of FST mRNA (PMID 29432896)
- [[Gasoline co-treated with Ethanol] results in increased abundance of [the compound co-treated with Polycyclic Aromatic Hydrocarbons]] which results in increased expression of FST mRNA (PMID 29432896)
- [[Gasoline co-treated with isobutyl alcohol] results in increased abundance of [the compound co-treated with Polycyclic Aromatic Hydrocarbons]] which results in increased expression of FST mRNA (PMID 29432896)
- [Gasoline results in increased abundance of [the compound co-treated with Polycyclic Aromatic Hydrocarbons]] which results in increased expression of FST mRNA (PMID 29432896)
- [Air Pollutants results in increased abundance of the compound] which results in decreased expression of FSTL1 mRNA (PMID 38156290)
- [[Gasoline co-treated with Ethanol] results in increased abundance of [the compound co-treated with Polycyclic Aromatic Hydrocarbons]] which results in increased expression of FSTL1 mRNA (PMID 29432896)
- [Gasoline results in increased abundance of [the compound co-treated with Polycyclic Aromatic Hydrocarbons]] which results in increased expression of FSTL1 mRNA (PMID 29432896)
- [Air Pollutants results in increased abundance of the compound analog] which results in decreased expression of FSTL3 mRNA (PMID 38156290)
- [[Gasoline co-treated with 1-Butanol] results in increased abundance of [the compound co-treated with Polycyclic Aromatic Hydrocarbons]] which results in increased expression of FSTL3 mRNA (PMID 29432896)
- [Air Pollutants results in increased abundance of the compound analog] which results in increased expression of FTH1 mRNA (PMID 38156290)
- [Air Pollutants results in increased abundance of the compound] which results in decreased expression of FTH1 protein (PMID 35608139)
- [Air Pollutants results in increased abundance of the compound] which results in increased expression of FTH1 mRNA (PMID 38156290)
- oxidized-L-alpha-1-palmitoyl-2-arachidonoyl-sn-glycero-3-phosphorylcholine promotes the reaction [the compound affects the expression of FTH1 mRNA] (PMID 17655762)
- the compound promotes the reaction [oxidized-L-alpha-1-palmitoyl-2-arachidonoyl-sn-glycero-3-phosphorylcholine affects the expression of FTH1 mRNA] (PMID 17655762)
- [Air Pollutants results in increased abundance of the compound analog] which results in increased expression of FTH1P2 mRNA (PMID 38156290)
- [Air Pollutants results in increased abundance of the compound] which results in increased expression of FTH1P2 mRNA (PMID 38156290)
- [Air Pollutants results in increased abundance of the compound analog] which results in increased expression of FTL mRNA (PMID 38156290)
- [Air Pollutants results in increased abundance of the compound] which results in increased expression of FTL mRNA (PMID 38156290)
- [Air Pollutants results in increased abundance of the compound] which results in increased expression of FTL protein (PMID 35608139)
- [Vehicle Emissions results in increased abundance of the compound] which results in increased expression of FTL mRNA (PMID 38156290)
- [Vehicle Emissions results in increased abundance of the compound] which results in increased expression of FTLP3 mRNA (PMID 38156290)
- [Air Pollutants results in increased abundance of the compound analog] which results in increased expression of FTLP8 mRNA (PMID 38156290)
- [Air Pollutants results in increased abundance of the compound] which results in increased expression of FTLP8 mRNA (PMID 38156290)
- [[Gasoline co-treated with isobutyl alcohol] results in increased abundance of [the compound co-treated with Polycyclic Aromatic Hydrocarbons]] which results in increased expression of FTSJ1 mRNA (PMID 29432896)
- [Gasoline results in increased abundance of [the compound co-treated with Polycyclic Aromatic Hydrocarbons]] which results in increased expression of FTSJ1 mRNA (PMID 29432896)
- [Air Pollutants results in increased abundance of the compound] which results in decreased expression of FTSJ3 mRNA (PMID 37586242)
- [Air Pollutants results in increased abundance of the compound] which results in increased expression of FTX mRNA (PMID 37586242)
- [Air Pollutants results in increased abundance of the compound] which results in decreased expression of FUBP3 mRNA (PMID 37586242)
- [Air Pollutants results in increased abundance of the compound] which results in decreased expression of FUCA2 mRNA (PMID 37586242)
- [Air Pollutants results in increased abundance of the compound] which results in decreased expression of FUNDC1 mRNA (PMID 37586242)
- [Air Pollutants results in increased abundance of the compound] which results in increased expression of FUNDC2 mRNA (PMID 34015297)
- [Air Pollutants results in increased abundance of the compound] which results in increased expression of FURIN mRNA (PMID 37586242, 38200189)
- [Air Pollutants results in increased abundance of the compound] which results in increased expression of FUT3 mRNA (PMID 38156290)
- [Air Pollutants results in increased abundance of the compound analog] which results in increased expression of FUT4 mRNA (PMID 38156290)
- [Air Pollutants results in increased abundance of the compound] which results in increased expression of FUT4 mRNA (PMID 38156290)
- [Air Pollutants results in increased abundance of the compound] which results in increased expression of FUT7 mRNA (PMID 37586242)
- [Vehicle Emissions results in increased abundance of the compound] which results in increased expression of FUT8 mRNA (PMID 36877189)
- [[Gasoline co-treated with Ethanol] results in increased abundance of [the compound co-treated with Polycyclic Aromatic Hydrocarbons]] which results in decreased expression of FXR1 mRNA (PMID 29432896)
- [Gasoline results in increased abundance of [the compound co-treated with Polycyclic Aromatic Hydrocarbons]] which results in decreased expression of FXR1 mRNA (PMID 29432896)
- [[Vehicle Emissions results in increased abundance of the compound] which co-treated with Allergens] results in decreased expression of FXYD1 mRNA (PMID 38851342)
- [Air Pollutants results in increased abundance of the compound analog] which results in decreased expression of FXYD3 mRNA (PMID 38156290)
- [Air Pollutants results in increased abundance of the compound] which results in decreased expression of FXYD3 mRNA (PMID 38156290)
- [[Gasoline co-treated with 1-Butanol] results in increased abundance of [the compound co-treated with Polycyclic Aromatic Hydrocarbons]] which results in increased expression of FXYD5 mRNA (PMID 29432896)
- [Air Pollutants results in increased abundance of the compound analog] which affects the expression of FYB1 mRNA (PMID 38156290)
- [Air Pollutants results in increased abundance of the compound] which results in decreased expression of FYB1 mRNA (PMID 38156290)
- [Air Pollutants results in increased abundance of the compound] which results in increased expression of FYN mRNA (PMID 38156290)
- [Air Pollutants results in increased abundance of the compound analog] which results in decreased expression of FZD2 mRNA (PMID 38156290)
- [Air Pollutants results in increased abundance of the compound] which results in decreased expression of FZD2 mRNA (PMID 38156290)
- [Vehicle Emissions results in increased abundance of the compound] which results in increased expression of FZD3 mRNA (PMID 36877189)
- [Air Pollutants results in increased abundance of the compound] which results in decreased expression of FZD4 mRNA (PMID 38156290)
- [[Vehicle Emissions results in increased abundance of the compound] which co-treated with Allergens] results in increased expression of FZD5 mRNA (PMID 38851342)
- [Air Pollutants results in increased abundance of the compound] which results in decreased expression of FZD6 mRNA (PMID 37586242)
- [Air Pollutants results in increased abundance of the compound] which results in decreased expression of FZD7 mRNA (PMID 37586242)
- [Air Pollutants results in increased abundance of the compound] which results in decreased expression of FZR1 mRNA (PMID 38156290)
- [Air Pollutants results in increased abundance of the compound analog] which results in increased expression of G0S2 mRNA (PMID 38156290)
- [Air Pollutants results in increased abundance of the compound] which results in decreased expression of G0S2 mRNA (PMID 38200189)
- [Air Pollutants results in increased abundance of the compound] which results in increased expression of G0S2 mRNA (PMID 38156290)
- [[Gasoline co-treated with 1-Butanol] results in increased abundance of [the compound co-treated with Polycyclic Aromatic Hydrocarbons]] which results in increased expression of G0S2 mRNA (PMID 29432896)
- [Air Pollutants results in increased abundance of the compound] which results in decreased expression of G2E3 mRNA (PMID 37586242)
- [Vehicle Emissions results in increased abundance of the compound] which results in decreased expression of G3BP1 mRNA (PMID 36877189)
- [[Gasoline co-treated with Ethanol] results in increased abundance of [the compound co-treated with Polycyclic Aromatic Hydrocarbons]] which results in increased expression of G6PC3 mRNA (PMID 29432896)
- [Air Pollutants results in increased abundance of the compound] which results in increased expression of GABARAPL2 mRNA (PMID 38200189)
- [Vehicle Emissions results in increased abundance of the compound] which results in increased expression of GABARAPL2 mRNA (PMID 36877189)
- 2-methyl-2H-pyrazole-3-carboxylic acid (2-methyl-4-o-tolylazophenyl)amide inhibits the reaction [the compound results in decreased expression of GABBR2 mRNA] (PMID 28655636)
- [Air Pollutants results in increased abundance of the compound analog] which results in increased expression of GABPB1 mRNA (PMID 38156290)
- [Air Pollutants results in increased abundance of the compound] which results in increased expression of GABPB1 mRNA (PMID 38156290)
- [Vehicle Emissions results in increased abundance of the compound] which results in decreased expression of GABPB1 mRNA (PMID 36877189)
- [Air Pollutants results in increased abundance of the compound] which results in increased expression of GABRA3 mRNA (PMID 37586242)
- [Air Pollutants results in increased abundance of the compound analog] which results in decreased expression of GABRE mRNA (PMID 38156290)

Compound: Particulate Matter (MeSH D052638)
